Events in order:
1. Molecular initiating event: Increase, Oxidative DNA damage [molecular level]
2. Key event: Increase, DNA strand breaks [molecular level]
3. Key event: Inadequate DNA repair [cellular level]
4. Adverse outcome: Increase, Mutations [molecular level]
5. Adverse outcome: Increase, Chromosomal aberrations [cellular level]

Causal links:
- Increase, Oxidative DNA damage leads to Inadequate DNA repair (adjacent, evidence high, quantitative understanding low)
- Increase, DNA strand breaks leads to Inadequate DNA repair (adjacent, evidence high, quantitative understanding low)
- Inadequate DNA repair leads to Increase, DNA strand breaks (adjacent, evidence high, quantitative understanding low)
- Inadequate DNA repair leads to Increase, Mutations (adjacent, evidence high, quantitative understanding low)
- Inadequate DNA repair leads to Increase, Chromosomal aberrations (adjacent, evidence high, quantitative understanding low)
- Increase, Oxidative DNA damage leads to Increase, DNA strand breaks (non-adjacent, evidence moderate, quantitative understanding low)
- Increase, Oxidative DNA damage leads to Increase, Mutations (non-adjacent, evidence high, quantitative understanding low)
- Increase, DNA strand breaks leads to Increase, Mutations (non-adjacent, evidence high, quantitative understanding low)
- Increase, DNA strand breaks leads to Increase, Chromosomal aberrations (non-adjacent, evidence high, quantitative understanding low)

Prototypical stressors: Hydrogen peroxide (CAS 7722-84-1); Potassium bromate (CAS 7758-01-2); Ionizing Radiation; Cadmium chloride (CAS 10108-64-2); tert-Butyl hydroperoxide (CAS 75-91-2); Reactive oxygen species; Hydroquinone (CAS 123-31-9); 4-Nitroquinoline 1-oxide

Taxa (evidence): human, mice, rat, fish
Life stages: All life stages
Sex: Unspecific

Name: Oxidative DNA damage leading to chromosomal aberrations and mutations
Adverse outcome pathway 296, AOP-Wiki. Short name: Oxidative DNA damage, chromosomal aberrations and mutations
OECD status: WPHA/WNT Endorsed

Abstract:
This AOP network describes the linkage between oxidative DNA damage and irreversible genomic damage (chromosomal aberrations and mutations). Both endpoints are of regulatory interest because irreversible genomic damage is associated with various adverse health effects such as cancer and heritable disorders.
Mutagens are genotoxic substances that alter the DNA sequence and this includes single base substitutions, deletion or addition of a single base or multiple bases of DNA, and complex multi-site mutations. Mutations can occur in coding and non-coding regions of the genome and can be functional or silent. The site and type of mutation will determine its consequence. Clastogens are genotoxic substances that cause DNA single- and double-strand breaks that can result in deletion, addition, or rearrangement of sections in the chromosomes. As with mutagens, the type and extent of chromosome modification(s) determine cellular consequences.
The molecular initiating event (MIE) of this AOP is increase in oxidative DNA damage, indicated by increases in oxidative DNA lesions. DNA in any cell type is susceptible to oxidative damage due to endogenous (e.g., aerobic respiration) and exogenous (i.e., exposure to oxidants) oxidative insults. Although this is the MIE for this AOP network, we note that there are numerous upstream key events (KE) that can also lead to DNA oxidation. Thus, we expect this AOP to be expanded upstream, and to be incorporated into a variety of AOP networks. Generally, cells are able to tolerate and readily repair oxidative DNA lesions by basal repair mechanisms. However, excessive damage can override the basal repair capacity and lead to inadequate repair of oxidative damage (KE1). Mutations (AO1) can arise from incorrect repair following oxidative damage (KE1), where incorrect bases are inserted opposite lesions during DNA replication. Insufficiently or incompletely repaired oxidative DNA lesions can also lead to DNA strand breaks (KE2) that, if insufficiently repaired (KE1), may result in chromosome aberrations (AO2) and/or mutations (AO1) following DNA replication.
Support for this AOP is strong based on extensive understanding of the mechanisms involved in this pathway, evidence of essentiality of certain KE (i.e., studies using reactive oxidative species scavengers and modulating DNA repair enzymes), and a robust set of studies providing empirical support for many of the KERs.
We anticipate that this AOP will be of widespread use to the regulatory community as oxidative DNA damage is considered an important contributor to the adverse health effects of many environmental toxicants. Importantly, the AOP points to critical research gaps required to establish the quantitative associations and modulating factors that connect KEs across the AOP, and highlights the utility of novel test methods in understanding and evaluating the implications of oxidative DNA damage.

Background:
This AOP network describes oxidative damage to DNA (MIE) leading to mutations (AO1) and chromosomal aberrations (AO2). The AOP summarizes the evidence supporting how increases in oxidative DNA lesions can overwhelm DNA repair mechanisms, causing an accumulation of unrepaired lesions and/or repair intermediates. Failure to resolve oxidative DNA damage can lead to permanent alterations to the genome. Increases in reactive oxygen and nitrogen species (RONS) that can lead to oxidative DNA lesions is a broad characteristic of many xenobiotics and indeed, is noted as one of the 'key characteristics of carcinogens' (Smith et al., 2016). Moreover, oxidative stress is often suspected to be the cause of DNA damage by substances whose mechanism of genotoxicity is uncertain [e.g., glyphosate (Kier and Kirkland, 2013; Benbrook, 2019), monosodium glutamate (Ataseven et al., 2016)]. Thus, this AOP network will serve as a key tool in mechanism-based genotoxic hazard identification and assessment.
Oxidative stress describes an imbalance of oxidants and antioxidants in the cell. Oxidative stress can occur when free radicals overwhelm the antioxidant capacity under certain physiological conditions, such as inflammation due to diseases, and also through exogenous stressors that are oxidants and/or induce ROS and other free radicals. Excess oxidants can occur following exposure to agents that: (a) generate free radicals and other RONS, (b) deplete cellular antioxidants, and/or (c) have oxidizing properties (Parke, 1982). Furthermore, there are substances that can induce inflammatory responses and in turn cause oxidative stress as a secondary effect (Gustafson et al., 2016). The effects of oxidative stress in the cell are broad; all biomolecules are susceptible to damage by oxidizing agents. Oxidative stress and associated damage to cellular components have been implicated in various diseases, including neurodegenerative diseases, cardiovascular diseases, diabetes, and different cancers (Liguori et al., 2018).
Free radicals and other RONS are continuously generated as by-products of endogenous redox reactions (e.g., oxidative phosphorylation in the mitochondria, NADPH oxidation to NADP+ by NADPH oxidase) at steady state. The steady state concentration of oxidants is essential for cellular functions (e.g., as secondary signalling molecules) and is tightly regulated by endogenous antioxidants such as glutathione, and antioxidant enzymes such as superoxide dismutase and catalase. There are many protective barriers against oxidative damage to the genome within the cell. Compartmentalization is one of the ways in which DNA is protected from exposure to ROS and other free radicals generated by various biological processes that occur in different parts of the cell. Examples include CYP450 enzyme activity in the cytoplasmic endoplasmic reticulum and oxidative phosphorylation in the mitochondria (Dan Dunn et al., 2015; Veith and Moorthy, 2019).
Exogenous sources such as ionizing radiation, ultraviolet (UV) radiation, and certain compounds can directly or indirectly generate reactive species, causing oxidative stress. Oxidizing compounds can also directly cause oxidative damage to cellular components (Liguori et al., 2018). The nitrogenous bases of the DNA are susceptible to oxidation by both endogenous and exogenous oxidants (Berquist and Wilson III, 2012). Oxidizing agents cause a wide range of oxidative DNA lesions. In addition to strand breaks due to direct RONS attack on the phosphate backbone, the nitrogenous bases can be modified in various ways by free radicals and other reactive species. If these lesions are left unrepaired or the attempt at repair fails, mutations and strand breaks can occur, permanently altering the DNA sequence. All nitrogenous bases are susceptible to oxidative damage, however, to different extents. A variety of DNA lesions caused by RONS are described within this AOP (Cooke et al., 2003). Notably, guanine is most readily damaged by RONS and other oxidants due to its low reduction potential. Indeed, 8-oxoG is the most abundant oxidative DNA lesion and has been extensively studied. Consequently, chromosomal regions containing a higher GC content are more susceptible to oxidative base modifications. For example, human telomeres, which are constituted by TTAGGG repeats and a single-stranded G-rich 3' overhang, are known to be comparatively more sensitive to oxidative damage than other regions in the genome and accumulate 8-oxodG lesions that eventually lead to telomere shortening and genomic instability (Petersen et al., 1998; Bolzan, 2012; Fouquerel et al., 2019). The repair mechanisms and consequences of oxidative damage to telomeres are active areas of research.
Within this AOP network, we mainly focus on 8-oxo-dG as oxidative DNA damage representing the MIE, for practicality. The fate of guanine lesions has been most extensively researched and well understood (Roszkowski et al., 2011; Whitaker et al., 2017; Cadet et al., 2017; Markkanen, 2017). Also, 8-oxodG is an accepted biomarker of oxidative stress and oxidative damage to DNA both in vitro and in vivo (Cooke et al., 2008; Roszkowski et al., 2011; P. Li et al., 2014; Guo et al., 2017). Several different detection methods for 8-oxo-dG are commercially available and, thus, are easy to access (e.g., immunodetection, comet assay). We note that 8-oxo-dG is not a terminal product of oxidative damage; 8-oxo-dG can be further oxidized to additional mutagenic lesions such as spiroiminodihydantoin and guanidinohydantoin (Jena and Mishra, 2012). However, as with many other oxidative lesions on pyrimidines and adenine, these guanine lesions are estimated to be small fractions compared to 8-oxo-dG (Yu et al., 2005; Cooke et al., 2008).
The pathway to mutations (AO1) from oxidative DNA lesions can either proceed (a) directly to mutation through replication of unrepaired oxidized DNA bases (insertion of an incorrect nucleotide by a replicative or translesion polymerase), or (b) indirectly through the creation of strand breaks that can be misrepaired to introduce mutations (Taggart et al., 2014; Rodgers and McVey, 2016). Strand breaks can arise during attempted repair of oxidative DNA lesions. Oxidative base damage is predominantly repaired by base excision repair (BER), and by nucleotide excision repair (NER) to a lesser extent (Whitaker et al., 2017). In the excision repair pathways, single strand breaks (SSB) are transiently introduced as repair intermediates. With increasing oxidative lesions and more lesions in close proximity to each other, the quality and efficiency of repair may be compromised, resulting in persistent unrepaired lesions and repair intermediates. Accumulated repair intermediates such as SSBs, oxidized bases, and abasic sites can interfere with proximal excision repair and/or impede replication fork elongation, leading to double strand breaks (DSBs), which are more toxic and difficult to repair (Yang et al., 2006; Sedletska et al., 2013; Ensminger et al., 2014). Furthermore, if a SSB is introduced nearby another SSB on the opposite strand prior to or during excision repair, these SSBs may be converted to DSBs. Some studies suggest that multiple DNA lesions within one or two helical turns can increase the rate of DSB formation (Cannan and Pederson, 2017). Insufficiently repaired DSBs (incorrect or lack of rejoining) can permanently alter the DNA sequence (e.g., insertion, deletion, translocations), and cause both mutations (AO1) and structural chromosomal aberrations (AO2) (Rodgers and McVey, 2016). These processes are described in more detail within the AOP.
Overall, we anticipate that this AOP network will provide a key sub-network that will be relevant to many future AOPs. However, we note that the AOs herein, increased mutations and chromosomal aberrations, are regulatory endpoints of concern in and of themselves. This AOP also provides a template for designing testing strategies for RONS-induced genetic effects. Despite the fact that this is a long-studied area in genetic toxicology, this work highlights notable gaps in the empirical evidence linking adjacent KEs. For example, the extent to which the levels of oxidative DNA damage must increase before DNA repair processes are overwhelmed leading to an AO is currently poorly understood, and may vary based on the test system. Hence, further data are needed to improve our ability to predict whether this pathway is relevant to a chemical’s toxicological effects..

Evidence for chemical initiation (Increase, Oxidative DNA damage):
H2O2 and KBrO3 – A concentration-dependent increase in oxidative lesions was observed in both Fpg- and hOGG1-modified comet assays of TK6 cells treated with increasing concentrations of glucose oxidase (an enzyme that generates H2O2) and potassium bromate for 4 hours (Platel et al., 2011).

Overall assessment:
Biological plausibility:
Overall, the biological plausibility of this AOP network is strong. This network was developed by a team of experts within the Health and Environmental Sciences Institute’s Genetic Toxicology Technical Committee who have decades of experience in research on DNA repair and genetic toxicology.
Oxidative DNA lesions are primarily repaired by base excision repair (BER). BER is a multistep process that involves multiple enzymes including OGG1, which removes oxidized guanine bases and creates a nick 3’ to the damaged base, and APE1, which then removes the resulting abasic site by cleaving 5’ to the damaged base. It is known that BER glycosylases are constitutively expressed and that APE1 is an abundant enzyme (Tell et al., 2009). A spike in BER substrates could lead to an imbalance in the initiating steps of BER, causing an accumulation of abasic sites and other repair intermediates (e.g., SSBs) that can lead to the AOs described herein (Coquerelle et al., 1995; Yang et al., 2006; Nemec et al., 2010). Another suspected and biologically plausible mechanism by which oxidative DNA lesions can lead to clastogenic effects is through futile cycles of MUTY-initiated BER, which removes dA inserted opposite 8-oxodG during replication. MUTYH is readily available at the replication foci to initiate BER if needed but can initiate BER post-replication as well (Hayashi et al., 2002; Nakamura et al., 2021). During BER, following the removal of dA by MUTY and APE1, polymerases such as pol β and pol κ could re-insert dA opposite 8-oxodG, rendering the repair process futile. Such cyclical rounds of BER may cause an accumulation of repair intermediates such as SSBs in the newly synthesized strand (Hashimoto et al., 2004; Oka and Nakabeppu, 2011) SSBs can turn into DSBs if they occur in close proximity to each other on opposite strands (Iliakis et al., 2004; Fujita et al., 2013; Mehta and Haber, 2014). If DSBs are not repaired in a timely manner, the broken ends may diffuse away from their original position and result in genetic translocation where incorrect ends are joined, or loss of DNA segments, leading to structural aberrations (AO2) (Obe et al., 2010; Durante et al., 2013).
Error-prone repair of DSBs (KE1 Description section 3) can also lead to mutations, providing an alternate pathway to AO1, an increase in mutations (Sedletska et al., 2013). Non-homologous end joining (NHEJ), the error-prone joining of two broken ends, is a faster process compared to homologous recombination (HR), which uses the homologous sequence in the sister chromatid or homologous chromosome as a template to ensure fidelity of the reconstructed strands (Mao et al., 2008a; Mao et al., 2008b). The preference for the use of sister chromatids versus homologous chromosomes in HR depends on the stage of cell cycle in which the DSB occurs. NHEJ may be preferred over HR in many instances, especially under stress, leading to altered sequences at the site of repair (Rodgers and McVey, 2016). HR is mostly restricted to S and G2 phases of the cell cycle and, while NHEJ can occur at all stages of the cell cycle, it mostly occurs in G1, when the sister chromatids have not yet been synthesized (Brandsma and van Gent, 2012).
The structure of the site of a DSB and end resection can determine the repair pathway and the repair outcome. Typically, breaks with single stranded overhangs are processed by end resection and proceed to HR or error-prone homology-based annealing (i.e, single strand annealing and alternative end-joining). DSBs with blunt ends are more likely to be rejoined by NHEJ (Ceccaldi et al., 2016). The error-prone nature of DSB repair by NHEJ has been extensively studied and widely accepted. Under stress by exogenous or endogenous sources (e.g., xenobiotics), DSBs can also lead to mutagenic salvage DNA repair pathways such as break-induced replication (BIR) and microhomology-mediated break-induced replication (MMBIR) which are linked to mutagenesis, chromosomal rearrangemnts, and genomic instability (Sakofsky et al., 2015; Kramara et al., 2018).
It is established and accepted that unrepaired oxidative DNA lesions, especially 8-oxodG and FapydG, are mutagenic (AO1). During DNA replication, the presence of these unrepaired adducts (KE1: Inadequate repair) on nucleotides leads to incorrect base pairing with incoming nucleosides. This occurs without causing structural disturbance leading to evasion of mismatch repair (Cooke et al., 2003). It is well-understood that both 8-oxodG and FapydG readily base pair with adenine, giving rise to G to T transversions, which are the predominant base substitutions caused by oxidative stress (Cadet and Wagner, 2013; Poetsch et al., 2018).
The underlying biology of the KERs leading to chromosomal aberrations (AO2) is more complex. There are a variety of biologically plausible mechanisms that link inadequate repair of oxidative DNA lesions (KE1; see section 2) of KE Description) to DNA strand breaks (KE2), which, if insufficiently repaired (KE1; see section 3) of KE Description), can cause chromosomal aberrations. Mechanistically, these pathways are well understood (Yang et al., 2006; Nemec et al., 2010; Markkanen, 2017). However, empirical evidence supporting the occurrence of these events is limited in the current literature.
Telomeres, which are rich in GC, are especially susceptible to oxidative damage. 8-oxodG in telomeres causes the replicative DNA polymerase δ to stall because pol δ is not proficient in extending past dC inserted opposite 8-oxodG (Markkanen et al. 2012). Thus, an accumulation of 8-oxodG in telomeres can increase the risk of replication fork collapsing due to stalling (Fouquerel et al. 2019). Furthermore, oxidized dNTPs such as 8-oxoGTPs inserted in the telomere by the telomerase terminates the elongation process as the telomerase is incapable of extending past an 8-oxodG (Fouquerel et al. 2016). Both scenarios can result in the loss and shortening of telomeres. Damage to telomeres can trigger the DNA damage response and be treated in the same manner as DSBs, in which unprotected ends are fused with other available ends leading to structural aberrations (i.e., chromosomal fusions, bridges, micronuclei) (Barnes et al., 2019; Fouquerel et al., 2019).
Time- and dose-response concordance:
The WOE supporting the time- and dose-response concordance of KEs leading to the AOs is between moderate and strong.
The MIE (increase in oxidative DNA lesions) can be measured shortly following exposure to stressors. In cell-free systems and cell-based in vitro models, 8-oxodG has been quantified as early as 15 minutes following chemical exposure (Ballmaier and Epe, 2006). Oxidative lesion formation and induction of strand breaks have been demonstrated by time course experiments, where increases in oxidative lesions were detected at earlier time points and at lower concentrations than strand breaks following exposure to various oxidative stress-inducing chemicals [e.g., Ballmaier and Epe (2006), Deferme et al. (2013)]. Mutations (AO1) and chromosomal aberrations (AO2) must be measured after replication and cell division; therefore, these endpoints are only detected at much later time points than the MIE and KEs. Due to the vastly different sensitivities and dynamic ranges of the methodologies detecting the events in these AOPs, it is difficult to demonstrate concordance in concentration-response between the upstream events and AO.
Uncertainties, inconsistencies, and data gaps:
Currently, quantitative understanding of the amount of oxidative lesions that lead to the two AOs of this AOP network, mutations and chromosomal aberrations, is very limited. Very few studies have specifically investigated the extent of chromosomal aberrations induced by different levels of oxidative DNA lesions. Quantitative studies of different oxidative DNA lesions corresponding to mutation frequencies are also very limited. In order to increase the quantitative understanding of the KERs and to facilitate predictive toxicology, studies are needed to investigate the quantity of 8-oxodG in addition to the endogenous levels required to overwhelm DNA repair and lead to chromosomal aberrations and mutations. We note that the mutagenicity of 8-oxodG has been most extensively studied, while other oxidative DNA lesions have been studied to a lesser extent. In addition, oxidative DNA base modifications such as 8-oxoG also appear to play a role in modulating gene expression and serve as epigenetic markers (Ba and Boldogh, 2018; Bordin et al. 2021). Thus, the interplay of the regulatory roles of oxidized DNA bases and DNA damage response, and its influence on the toxicity of oxidative DNA lesions must be considered.
Quantitative understanding of the relationships comes primarily from studies that modulate levels of oxidative DNA damage through manipulation of repair enzyme activity. In these studies, conflicting observations have been made following modulation of OGG1, the primary repair enzyme for 8-oxodG lesions. While OGG1 protected against DSB formation and cytotoxicity of certain compounds (e.g., methyl mercury, bleomycin, hydrogen peroxide), DSBs were exacerbated by the presence of OGG1 in some other cases (e.g., ionizing radiation, conflicting results for hydrogen peroxide) (Ondovcik et al., 2012; Wang et al., 2018). Available literature indicate that the effect of inadequate repair of oxidative lesions manifests differently for different stressors; it has been suggested that these discrepancies may be due to the difference in proximity of lesions to each other (clustered lesions vs. single lesions) (Yang et al., 2004; Yang et al., 2006).
This AOP network primarily describes oxidative damage to the nuclear DNA (nDNA). However, we must acknowledge that oxidative damage occurs also in the deoxynucleotide triphosphate (dNTP) pool and mitochondrial DNA (mtDNA). Due to mtDNA's location, it is more susceptible to oxidative damage than nDNA. Indeed, crosstalk exists between the nucleus and mitochondria during oxidative stress (Cha et al., 2015; Saki and Prakash, 2017). BER maintains both mitochondrial and nuclear genomic integrity (Cha et al., 2015). Oxidized dNTPs, especially 8-oxodGMP, can be inserted into both genomes during replication and excision repair, resulting in mismatches and impediment of the repair of existing damage, respectively; both scenarios can directly lead to inadequate DNA repair, contributing to the progression of the AOP network (Colussi et al., 2002; Russo et al., 2004; Caglayan et al., 2017). Moving forward, KEs addressing oxidative damage to the dNTP pool and mtDNA are necessary to build a more complete map of oxidative stress-related genotoxicity and to expand the AOP network to other related AOs.

Domain of applicability:
Theoretically, this AOP is relevant to any cell type in any organism at any life stage. Regardless of the type of cell or organism, DNA is susceptible to oxidative damage and repair mechanisms exist to protect the cell against permanent chromosomal damage. Generally, DNA repair pathways are highly conserved among eukaryotic organisms (Wirth et al., 2016). Base excision repair (BER), the primary repair mechanism for oxidative DNA lesions, and associated glycosylases are highly conserved across eukaryotes (Jacobs and Schar, 2012). DNA strand break repair pathways such as homologous recombination (HR) and non-homologous end joining (NHEJ) are shared among eukaryotes as well. Induction of chromosomal aberrations and mutations following oxidative DNA damage has been studied in both eukaryotic and prokaryotic cells. Notably, the KEs of this AOP have been measured in rodent models (i.e., rat and mouse) and mammalian cells in culture (e.g., TK6 human lymphoblastoid cells, HepG2 human hepatic cells, Chinese hamster ovary cells) (Klungland et al., 1999; Arai et al., 2002; Platel et al., 2009; Platel et al., 2011; Deferme et al., 2013).
The occurrence of oxidative DNA damage and chromosomal aberrations are well-established events in humans. Micronucleus and 8-oxodG have been quantified in various tissues and fluids as part of occupational health and biomonitoring studies. Detection of 8-oxodG is typically used as a measure of oxidiative DNA damage to link exposure and/or diseases to oxidative stress [e.g., urinary 8-oxodG (Hanchi et al., 2017); 8-oxodG in tumour samples (Mazlumoglu et al., 2017)]. Micronuclei (MN) are also regularly quantified as a biomarker of genotoxicant exposure or genotoxic stress in humans. Numerous examples of detecting MN in different human tissues (e.g., lymphocytes, buccal cells, urothelial cells) are available in the current literature (Li et al., 2014; Dong et al., 2019; Alpire et al., 2019). Mutations also have been measured in human samples of diverse cell types (Ojha et al., 2018; Zhu et al., 2019; Liljedahl et al., 2019). As such, observations of the MIE and the two AOs of this AOP have been extensively documented in humans.

Essentiality of the key events:
A large number of studies have been published that explore the effects of KE modulation on downstream effects. These studies broadly provide strong support to the essentiality of the events within the AOP. Below are examples demonstrating the effects of KE modulation on downstream events.
Essentiality of Increase, oxidative DNA damage (MIE)
- GSH depletion increases 8-oxo-dG (MIE), and DNA strand breaks (KE2)
- HepG2 human hepatocytes were treated with 1 mM buthionine sulphoximine (BSO), a GSH-depleting agent, for 4, 8, and 24 hours. Time-dependent statistically significant reduction in GSH was observed at all time points when compared to baseline. The level of 8-oxo-dG lesions was measured 6 and 24 hours after BSO exposure and, at both time points, there was a statistically significant increase in oxidative DNA lesions. A higher magnitude of lesions were present at 24 hours and with statistically significant increases in strand breaks (measured via comet assay) as compared to control (p<0.01) (Beddowes et al., 2003).
- Antioxidant treatment reduces oxidative lesions, downstream strand breaks, and MN induction (AO2)
- A 3 hour exposure of HepG2 cells to increasing concentrations of tetrachlorohydroquinone (TCHQ) with N-acetylcysteine (NAC: a radical scanvenger and precursor to glutathione) pre-treatment reduced the amount of cellular ROS (measured by DCFH-DA assay), 8-oxodG, and strand breaks induced by TCHQ measured immediately following exposure. The MN assay at 24 hours indicated a statistically significant decrease in MN at the highest concentration (Dong et al., 2014).
- Reduction of 8-oxo-dG levels following NAC treatment was also observed in embryos isolated from C57BL/6Jpun/pun mice treated with NAC via drinking water; NAC significantly reduced the number of 8-oxo-dG in the treatment group (Reliene et al., 2004). In human blood mononuclear cells collected in clinical studies, 72-hour NAC treatment significantly reduced the number of MN in the cells. Together, these data support the correlation between the levels of ROS, 8-oxo-dG, and MN frequency (Federici et al., 2015).
Essentiality of Inadequate DNA repair (KE1)
- The effect of inadequate DNA repair on lesion accumulation and strand breaks (KE2)
- Nth1 knock-out in vivo - FapyG and FapyA lesions were measured in liver nuclear extracts from wild type and Nth1-/- mice. Statistically significant increases in FapyG and FapyA were observed in Nth1-/- mice. These results demonstrate insufficient repair leading to accumulation of unrepaired oxidative lesions (Hu et al., 2005).
- Ogg1 knock-out in vitro - In Ogg1-/- mouse embryonic fibroblasts (MEF) treated with 400 µM hydrogen peroxide for 30 minutes, there were significantly fewer strand breaks measured by alkaline comet assay, compared to Ogg1+/+ MEFs. Time series (5 – 90 minutes) immunoblotting of the genomic DNA using anti-8-oxo-dG antibodies indicated a larger magnitude of oxidative lesions in Ogg1-/- cells compared to wild type. Overall, these results demonstrate the role of Ogg1 in the generation of strand breaks during BER following oxidative DNA damage (Wang et al., 2018).
- The effect of inadequate DNA repair on MN induction (AO2)
- Ogg1 knock-out in vivo - In Ogg1-deficient mice exposed to silver nanoparticles (AgNPs) for seven days, a significant increase (compared to Ogg1+/+) in double strand breaks (indicated by % γ-H2AX positive cells) and 8-oxo-dG lesions were observed at the end of treatment and after 7 days of recovery. The magnitude of increase in DSBs after the 7-day recovery was smaller in wild type. Levels of MN were measured in erythrocytes at the same time points. Increases in MN frequency were significant in wild type (compared to untreated control) on day 7, but not after 7 and 14 days of recovery. In Ogg1-/- mice, the increase in MN was significantly higher on day 7 compared to Ogg1+/+ mice and untreated Ogg1-/- mice and remained significant 7 and 14 days after the exposure (Nallanthighal et al., 2017). Thus, the DNA damage was retained in repair deficient mice leading to persistent clastogenic effects.
- The effect of inadequate DNA repair on mutations (AO1)
- Suzuki et al. (2010) knocked-down BER-initiating glycosylases (OGG1, NEIL1, MYH, NTH1) in HEK293T human embryonic kidney cells transfected with plasmids that were either positive or negative for 8-oxodG. The resulting changes in mutant frequencies were measured. Compared to the negative control, all knock-downs caused the mutant frequency to increase in 8-oxodG plasmid-containing cells. Moreover, G:C to T:A transversion frequency increased in all analyzed cells. MYH knock-down decreased A:T to C:G transversion frequency of A paired to 8-oxo-dG; the latter result supports the futile MYH-initiated BER model for the repair of 8-oxo-dG opposite A (Suzuki et al., 2010). Overall, these findings support the essential role of DNA repair in mitigating the mutagenic effects of oxidative DNA lesions.
Essentiality of Increase, DNA strand breaks (KE2)
- Double strand breaks leading to mutations (AO1)
- Tatsumi-Miyajima et al. (1993) analyzed different mutations arising from the repair of DSBs induced by a restriction endonuclease, AvaI, in five different human fibroblast cell lines transfected with plasmids containing the AvaI restriction site in the supF gene. Cells containing non-digested plasmids (negative control) produced spontaneous supF mutation frequencies between 0.197 and 2.49 x10-3. In cells containing Ava1-digested plasmids, the number of supF mutants increased, indicated by the rejoining fidelity ((total colonies-supF mutants)/total colonies) between 0.50-0.86. Hence, up to 50% of the colonies were mutated at the AvaI restriction site due to erroneous repair of DSBs induced by the endonuclease.(Tatsumi-Miyajima et al., 1993).
- Reduction in strand breaks leads to decreases in MN frequency (AO2)
- Differentiated rat thyroid cells (PCCL3) were internally irradiated by 131I treatment and externally irradiated by 5 Gy X-rays, with or without NAC pre-treatment. Cellular ROS and strand breaks were measured at different time points after irradiation. NAC pre-treatment abrogated ROS induced by both internal and external irradiation at 30 min. The level of ROS was also significantly lower in the NAC-treated cells compared to the non-treated cells at later time points (2, 24, and 48 hours). Moreover, the induction of strand breaks at 30 min was also prevented by NAC pre-treatment and there was a reduction in strand breaks compared to the non-treated cells at later time points as well. Finally, the induction of MN measured 24 and 48 hours after irradiation was significantly lower in NAC-treated cells compared to non-treated cells (Kurashige et al., 2017).

Weight of evidence:
1. Support for biological plausibility | Defining Question | High (Strong) | Moderate | Low (Weak)
Is there a mechanistic relationship between KEup and KEdown consistent with established biological knowledge? | Extensive understanding of the KER based on extensive previous documentation and broad acceptance. | KER is plausible based on analogy to accepted biological relationships, but scientific understanding is incomplete | Empirical support for association between KEs, but the structural or functional relationship between them is not understood.
MIE → KE1: Increase, oxidative DNA damage leads to inadequate repair | STRONG The repair mechanisms for oxidative DNA damage have been extensively studied and are well-understood. It is generally accepted that limits exist on the amount of oxidative DNA damage that can be managed by these repair mechanisms.
KE1 → KE2: Inadequate repair leads to Increase, DNA strand breaks | STRONG It is well-established that failed attempts to repair of accumulated oxidative lesions and replication fork stalling by both unrepaired and incompletely repaired DNA lesions (e.g., repair intermediates such as abasic sites and SSBs) lead to increase in DNA strand breaks.